Category: Achromatopsia incomplete, X-linked
Organism: Homo sapiens
Source: DisGeNet, disease

Members (2):
- OPN1LW, OPN1MW